Wnt signaling pathways.(A) The canonical pathway is activated once Wnt binds to the frizzled (FZD) receptor and LRP-5/6 co-receptor, thus recruiting disheveled (DVL) protein that inhibits the Beta-catenin destruction complex
Wnt signaling, a novel pathway regulating blood pressure? State of the art review. Maen D. Abou Ziki, et al. Atherosclerosis. ;262:171-178. PMC5508596, Fig. 1

Wnt signaling pathways.(A) The canonical pathway is activated once Wnt binds to the frizzled (FZD) receptor and LRP-5/6 co-receptor, thus recruiting disheveled (DVL) protein that inhibits the β-catenin destruction complex. Consequently, β-catenin accumulates in the cytoplasm and diffuses into the nucleus, binds to other transcription factors and activates gene expression. The non-canonical pathways (A and B) do not involve β-catenin. The planar cell polarity pathway (B) is activated once Wnt binds to FZD and the RYK/ROR co-receptor recruiting DVL and resulting in activation of the Rho and Rac signaling cascades. This causes cytoskeletal modifications and alteration in gene expression via the JNK pathway. The calcium signaling non-canonical pathway (C) involves Wnt binding to a G-protein coupled FZD that results in activation of phopholipase C (PLC) and phosphodiesterase 6, this leads to inositol triphosphate (IP3) production and stimulation of intracellular calcium release. The calcium cascade involves activation of CAMKII, PKC and alteration in gene transcription via the calcineurin-NFAT mechanism.

Text mining of the figure suggests these Homo sapiens genes: RHO, CTNNB1, JUN, APC, LRP6, LRP5, RYK
